Target: OPCML
Organism: Homo sapiens
Identifier: Q14982
Protein name: Opioid-binding protein/cell adhesion molecule

Regulation collected from pathway and interaction resources:
- OPCML (Opioid-binding protein/cell adhesion molecule) acts on OPCML [Cellinker, HINT; PMID 32822567, 31316070]
- LSAMP (Limbic system-associated membrane protein) acts on OPCML [Cellinker; PMID 32589946]
- hsa-miR-675b;hsa-miR-675* targets the mRNA of OPCML [miRTarBase; PMID 33400243]

Intercellular roles and location: adhesion, cell adhesion, cell surface, extracellular, intracellular, peripheral, plasma membrane, plasma membrane peripheral, transmembrane